# YAP1-TEAD1 transcription factor complex
Organism: Homo sapiens
Complex Portal accession: CPX-256
Also called: TEF-1 - YAP1 complex; YAP-TEAD complex
Assembly: Heterodimer

Transcription factor complex of enhancer factor TEF-1 (TEAD) and coactivator YAP1. Plays key role in Hippo signaling pathway involved in organ size control and tumor supression by restricting proliferation and promoting apoptosis. Connective tissue growth factor (CTGF) has been identified as a direct target gene. Associated also with Sveinsson's chorioretinal atrophy caused by TEAD mutation.

Properties: Overall dimensions of complex are approx. 50x60x40 Aˆ3. TEAD consists of 4 alpha helices and 12 beta strands, YAP1 is composed of 2 alpha helices, 1 beta strand and one coil. 3 interfaces between TEAD and YAP1 are spread along the globular structure of TEAD. Interaction is independent of TEAD-bound DNA.

Gene Ontology: positive regulation of cell growth (GO:0030307); nucleus (GO:0005634); hippo signaling (GO:0035329); DNA-binding transcription activator activity, RNA polymerase II-specific (GO:0001228); RNA polymerase II regulatory region sequence-specific DNA binding (GO:0000977); TEAD-YAP complex (GO:0140552); positive regulation of transcription from RNA polymerase II promoter (GO:0045944); transcription coactivator activity (GO:0003713)

Components:
1. TEAD1 (Transcriptional enhancer factor TEF-1, UniProt P28347), 1 copy
2. YAP1 (Transcriptional coactivator YAP1, UniProt P46937), 1 copy

Disease: Helicoid peripapillary chorioretinal degeneration (Atrophia areata, Sveinsson chorioretinal atrophy, SCRA) [MONDO:0007176]: Helicoid peripapillary chorioretinal degeneration is a rare autosomal dominantly inherited chorioretinal degeneration disease, presenting at birth or infancy, characterized by progressive bilateral retinal and choroidal atrophy, appearing as lesions on the optic nerve and peripheral ocular fundus and leading to central vision loss. Congenital anterior polar cataracts are sometimes associated with this disease.
Reactome: R-HSA-8869643
PDB structures: 3kys, 4re1, 6hil
Evidence: physical interaction evidence used in manual assertion (ECO:0000353); intact:EBI-16148305
References: PMID 30903741